MICU2 (Homo sapiens): relations recorded in Comparative Toxicogenomics Database
This database curates links between chemicals and genes. Its gene-to-gene pairs are inferred by rule, often only because both genes are linked to the same chemical, so the cited papers may not show a direct effect.

MICU2 is affected by CGP 52608 [PMID 28238834]; aristolochic acid A [PMID 33212167]; dicrotophos [PMID 28302478]; ivermectin [PMID 32959892]; perfluorooctane-1-sulfonic acid [PMID 27153767]; temozolomide [PMID 31758290]; urethane [PMID 28818685]; valproic acid [PMID 23179753, 25979313].
MICU2 is in a complex with RORA.